Reaction: 2 H(+) + benzoate + AMP = benzoyl-AMP + H2O
Mass and charge balanced.
Compounds:
- H(+) (MNXM1; mnx:PROTON), H, charge 1, SMILES [H+]
- benzoate (MNXM217; chebi:16150), C7H5O2, charge -1, SMILES O=C([O-])C1=CC=CC=C1
- AMP (MNXM728294; chebi:456215), C10H12N5O7P, charge -2, SMILES NC1=NC=NC2=C1N=CN2[C@@H]1O[C@H](COP(=O)([O-])[O-])[C@@H](O)[C@H]1O
- benzoyl-AMP (MNXM37799; chebi:149705), C17H17N5O8P, charge -1, SMILES NC1=NC=NC2=C1N=CN2[C@@H]1O[C@H](COP(=O)([O-])OC(=O)C2=CC=CC=C2)[C@@H](O)[C@H]1O
- H2O (WATER; mnx:WATER), H2O, charge 0, SMILES [H]O[H]

The same reaction in each source database:
- KEGG: 5'-Benzoylphosphoadenosine + H2O <=> AMP + Benzoate
- ModelSEED: H2O + 5'-Benzoylphosphoadenosine = AMP + 2 H+ + Benzoate

Names: 5'-benzoylphosphoadenosine benzoylhydrolase; 5'-Benzoylphosphoadenosine benzoylhydrolase; 5'-Benzoylphosphoadenosine acylhydrolase; R01423; 5'-acylphosphoadenosine hydrolase
EC numbers: 3.6.1.20 (5'-acylphosphoadenosine hydrolase)
Source identifiers: KEGG R01423, ModelSEED rxn01036
MetaNetX MNXR106984
